# malyl-CoA lyase
EC 4.1.3.24
Class: Lyases > Carbon-carbon lyases > Oxo-acid-lyases
Systematic name: (S)-malyl-CoA glyoxylate-lyase (acetyl-CoA-forming)
Also called: malyl-coenzyme A lyase; (3S)-3-carboxy-3-hydroxypropanoyl-CoA glyoxylate-lyase; mclA (gene name); mcl1 (gene name); (3S)-3-carboxy-3-hydroxypropanoyl-CoA glyoxylate-lyase (acetyl-CoA-forming); L-malyl-CoA lyase

[Reaction]
- (1) (S)-malyl-CoA = acetyl-CoA + glyoxylate
- (2) (2R,3S)-2-methylmalyl-CoA = propanoyl-CoA + glyoxylate

[Reactions in KEGG]
- L-Malyl-CoA <=> Acetyl-CoA + Glyoxylate (R00473)
- Propanoyl-CoA + Glyoxylate <=> L-erythro-3-Methylmalyl-CoA (R00934)

[Substrates]
- (S)-malyl-CoA; (2R,3S)-2-methylmalyl-CoA

[Products]
- acetyl-CoA; glyoxylate; propanoyl-CoA

[Pathways]
- Glyoxylate and dicarboxylate metabolism (map00630)
- C5-Branched dibasic acid metabolism (map00660)
- Methane metabolism (map00680)
- Carbon fixation pathways in prokaryotes (map00720)
- Metabolic pathways (map01100)
- Microbial metabolism in diverse environments (map01120)

[Comment]
- The enzymes from Rhodobacter species catalyse a step in the ethylmalonyl-CoA pathway for acetate assimilation [3,5]. The enzyme from halophilic bacteria participate in the methylaspartate cycle and catalyse the reaction in the direction of malyl-CoA formation [6]. The enzyme from the bacterium Chloroflexus aurantiacus, which participates in the 3-hydroxypropanoate cycle for carbon assimilation, also has the activity of EC 4.1.3.25, (3S)-citramalyl-CoA lyase [2,4].

[Orthologs]
- malyl-CoA/(S)-citramalyl-CoA lyase (mcl, K08691)
- bifunctional (S)-malyl-CoA lyase/thioesterase (aceB, K19282)
- beta-methylmalyl-CoA/(S)-malyl-CoA lyase (mcl, K19281)

[History]
- EC 4.1.3.24 created 1972, modified 2014

[References]
- TUBOI S and KIKUCHI G. ENZYMIC CLEAVAGE OF MALYTL-COENZYME A INTO ACETYL-COENZYME A AND GLYOXYLIC ACID. Biochim Biophys Acta 96:148-53 (1965) PMID:14285256
- Herter S et al. L-Malyl-coenzyme A lyase/beta-methylmalyl-coenzyme A lyase from Chloroflexus aurantiacus, a bifunctional enzyme involved in autotrophic CO(2) fixation. J Bacteriol 184:5999-6006 (2002) PMID:12374834
- Meister M et al. L-malyl-coenzyme A/beta-methylmalyl-coenzyme A lyase is involved in acetate assimilation of the isocitrate lyase-negative bacterium Rhodobacter capsulatus. J Bacteriol 187:1415-25 (2005) PMID:15687206
- Friedmann S et al. Properties of R-citramalyl-coenzyme A lyase and its role in the autotrophic 3-hydroxypropionate cycle of Chloroflexus aurantiacus. J Bacteriol 189:2906-14 (2007) PMID:17259315
- Erb TJ et al. The apparent malate synthase activity of Rhodobacter sphaeroides is due to two paralogous enzymes, (3S)-Malyl-coenzyme A (CoA)/{beta}-methylmalyl-CoA lyase and (3S)- Malyl-CoA thioesterase. J Bacteriol 192:1249-58 (2010) PMID:20047909
- Borjian F et al. Malate Synthase and beta-Methylmalyl Coenzyme A Lyase Reactions in the Methylaspartate Cycle in Haloarcula hispanica. J Bacteriol 199:e00657-16 (2017) PMID:27920298
